Reaction: beta-D-glucosamine (MNXM1105684) + H(+) (MNXM1) + acetate (MNXM26) = N-acetyl-D-glucosamine (MNXM1105935) + H2O (WATER)
Mass and charge balanced.
Compounds:
- beta-D-glucosamine (MNXM1105684; chebi:28393), C6H13NO5, charge 0, SMILES N[C@@H]1[C@@H](O)[C@H](O)[C@@H](CO)O[C@H]1O
- H(+) (MNXM1; mnx:PROTON), H, charge 1, SMILES [H+]
- acetate (MNXM26; chebi:30089), C2H3O2, charge -1, SMILES CC(=O)[O-]
- N-acetyl-D-glucosamine (MNXM1105935; chebi:506227), C8H15NO6, charge 0, SMILES CC(=O)N[C@H]1C(O)O[C@H](CO)[C@@H](O)[C@@H]1O
- H2O (WATER; mnx:WATER), H2O, charge 0, SMILES [H]O[H]

The same reaction in each source database:
- KEGG: N-Acetyl-D-glucosamine + H2O <=> D-Glucosamine + Acetate
- MetaCyc: H2O + N-acetyl-D-glucosamine <=> D-glucosamine + acetate
- Rhea: N-acetyl-D-glucosamine + H2O = D-glucosamine + acetate
- ModelSEED: H2O + N-Acetyl-D-glucosamine = Acetate + GLUM
- VMH: Water + N-acetyl-D-glucosamine => Acetate + D-Glucosamine

Names: N-acetyl-D-glucosamine amidohydrolase; N-Acetyl-D-glucosamine amidohydrolase; N-acetyl-D-glucosamine deacetylase; N-acetyl-D-glucosaminyl N-deacetylase; R01200; acetylaminodeoxyglucose acetylhydrolase; N-ACETYLGLUCOSAMINE-DEACETYLASE-RXN.c; N-acetylglucosamine deacetylase
EC numbers: 3.5.1.33 (N-acetylglucosamine deacetylase)
Source identifiers: KEGG R01200, MetaCyc N-ACETYLGLUCOSAMINE-DEACETYLASE-RXN, Rhea 20593, ModelSEED rxn00891, ModelSEED rxn20227, VMH ACGAMH
MetaNetX MNXR106861
